# Electron transport complex subunit RsxE (rsxE, b1632, UniProt P77179)

Organism: Escherichia coli K-12 MG1655
EC: 7.-.-.-
General function: electron transport chain
Specific function: Part of a membrane complex involved in electron transport. Required to maintain the reduced state of SoxR.

## Gene Ontology
Function: electron transport chain; integral component of membrane; plasma membrane